RHEA:57816: dGMP + H2O = 2-deoxy-D-ribose 5-phosphate + guanine

Left side:
- dGMP [2'-deoxyguanosine 5'-monophosphate(2−)]: CHEBI:57673; formula C10H12N5O7P, charge -2; SMILES Nc1nc2c(ncn2[C@H]2C[C@H](O)[C@@H](COP(=O)([O-])[O-])O2)c(=O)[nH]1
- H2O [water]: CHEBI:15377; formula H2O, charge 0; SMILES O
Right side:
- 2-deoxy-D-ribose 5-phosphate [2-deoxy-D-ribofuranose 5-phosphate(2−)]: CHEBI:62877; formula C5H9O7P, charge -2; SMILES O=P([O-])([O-])OC[C@H]1OC(O)C[C@@H]1O
- guanine: CHEBI:16235; formula C5H5N5O, charge 0; SMILES Nc1nc2[nH]cnc2c(=O)[nH]1
Reaction SMILES (left to right): NC1=NC2=C(N=CN2[C@H]2C[C@H](O)[C@@H](COP(=O)([O-])[O-])O2)C(=O)N1.[H]O[H]>>O=P([O-])([O-])OC[C@H]1OC(O)C[C@@H]1O.NC1=NC2=C(N=CN2)C(=O)N1
Status: approved, chemically balanced.
Cross-references: Reactome R-HSA-8953339.3
Specific form of: a purine 2'-deoxyribonucleoside 5'-phosphate + H2O = a purine nucleobase + 2-deoxy-D-ribose 5-phosphate (RHEA:51132)

Literature: PMID:17234634
